# HAP3 regulon

Organism: Candida albicans SC5314
Source: YEASTRACT+
Targets: 3 genes: 2 with DNA binding evidence, 1 with expression evidence, 0 with both
Sign: positive means that the factor raises the gene's expression

ChIP (direct evidence; PMID 33933457). Strain SC5314. Condition: SC-LIM medium with BPS (iron depletion). Genes bound (2):
ACO1, FRP1

Northern blot - wt vs TF mutant (indirect evidence; PMID 28122000). Strain SC5314. Condition: YPD 30.C. Genes negatively regulated (1):
CAT1

Systematic name: C4_01390W_A
Product: Hap3p
